CAPN1: innate immunity interactions
Curated in InnateDB. Organism: Homo sapiens.

- BLMH cleaves CAPN1 deiminated FLG (cleavage reaction; BLMH as enzyme, CAPN1 as enzyme, FLG as enzyme target). cleavage assay, PMID 19286660
- CAPN1 cleaves FLG (enzymatic eaction; CAPN1 as enzyme, FLG as enzyme). protease assay, PMID 19286660
- CAPN1 cleaves FLG (protein cleavage; CAPN1 as enzyme, FLG as enzyme target). cleavage assay, PMID 21531719
- CAPN1 cleaves FLG2 (protein cleavage; CAPN1 as enzyme, FLG2 as enzyme target). cleavage assay, PMID 21531719
- CAPN1 physically associates with STAT3 (physical association). pull down, epithelial cell, embryonic kidney cell line, PMID 21988832